MNXR157154: Exchange reaction for trans-lactone-fluvastatin in hepatic vein

Reaction: Trans-lactone-fluvastatin [side 1] = Trans-lactone-fluvastatin [side 2]
Mass and charge balanced. Transport between compartments.
Compounds:
- Trans-lactone-fluvastatin (MNXM744919; biggM:tlacfvs), C24H23FNNaO3, charge 0, SMILES CC(C)N1C2=CC=CC=C2C(C2=CC=C(F)C=C2)=C1/C=C/C1CC(O[Na])CC(=O)O1

The same reaction in each source database:
- BiGG EX_tlacfvs_e (Exchange reaction for trans-lactone-fluvastatin in hepatic vein): Trans-lactone-fluvastatin [model boundary] = Trans-lactone-fluvastatin [extracellular]
- BiGG TLACFVSitr: Trans-lactone-fluvastatin [cytosol] = Trans-lactone-fluvastatin [endoplasmic reticulum]
- BiGG TLACFVStev (Exit of trans-lactone-fluvastatin into hepatic vein for excretion in urine): Trans-lactone-fluvastatin [extracellular] = Trans-lactone-fluvastatin [cytosol]
